MNXR196289: 4,5:9,10-diseco-3-hydroxy-5,9,17-trioxoandrosta-1(10),2-diene-4-oate hydrolase ( (2Z,4Z)-2-hydroxyhexa-2,4-dienoate-forming)

Reaction: cis-2-oxohex-4-enoic acid + 3-[(3aS,4S,7aS)-7a-methyl-1,5-dioxo-octahydro-1H-inden-4-yl]propanoate = 3-Hydroxy-5,9,17-trioxo-4,5:9,10-disecoandrosta-1(10),2-dien-4-oate + H2O
Mass and charge balanced.
EC numbers: 3.7.1.17 (4,5-9,10-diseco-3-hydroxy-5,9,17-trioxoandrosta-1(10),2-diene-4-oate hydrolase)

The same reaction in each source database:
- ModelSEED rxn16721 (4,5:9,10-diseco-3-hydroxy-5,9,17-trioxoandrosta-1(10),2-diene-4-oate hydrolase ( (2Z,4Z)-2-hydroxyhexa-2,4-dienoate-forming); 4,5-9,10-diseco-3-hydroxy-5,9,17-trioxoandrosta-1(10),2-diene-4-oate hydrolase; R09883): H2O + 3-Hydroxy-5,9,17-trioxo-4,5:9,10-disecoandrosta-1(10),2-dien-4-oate = H+ + 3-[(3aS,4S,7aS)-7a-Methyl-1,5-dioxo-octahydro-1H-inden-4-yl]propanoate + (2Z,4Z)-2-Hydroxyhexa-2,4-dienoate
